Rescuing effects of Korea red ginseng against H
Progression from Chronic Atrophic Gastritis to Gastric Cancer; Tangle, Toggle, Tackle with Korea Red Ginseng. Yoon Jae Kim, et al. J Clin Biochem Nutr. 2010 May;46(3):195-204. PMC2872224, F2

(A) Rescuing effects of Korea red ginseng against H. pylori-induced inflammation or cytotoxicity [] Red ginseng could block several pathways to H. pylori-associated gastric damages including the connection between inflammation and carcinogenesis. They can block signal transduction pathway to inflammatory signals, attenuate apoptosis execution, and repress redox sensitive transcriptional activation. (B) Inhibitory activities and attenuated expression of 5-LOX with red ginseng in H. pylori-infected gastric epithelial cells []. Besides of COX-2 activation after H. pylori infection, H. pylori infection triggered 5-LOX activation, leading to increased production of 5(S)-HETE. Red ginseng showed efficient blockade to 5-LOX activation as equivalently efficient to 5-LOX inhibitors, geraniin.
